Identified pathways for trehalose synthesis and degradation in S
Salt Stress Response of Sulfolobus acidocaldarius Involves Complex Trehalose Metabolism Utilizing a Novel Trehalose-6-Phosphate Synthase (TPS)/Trehalose-6-Phosphate Phosphatase (TPP) Pathway. Christina Stracke, et al. Appl Environ Microbiol. 2020 Dec;86(24):e01565-20. PMC7688234, F1

Overview of identified pathways for trehalose synthesis and degradation in S. acidocaldarius. S. acidocaldarius degrades d-glucose via a modified branched Entner-Doudoroff (ED) pathway, whereas the Embden-Meyerhof-Parnas (EMP) pathway is used only for gluconeogenesis (). Glycogen has been reported as a central carbon storage compound in S. acidocaldarius (), and hexokinase activity (broad substrate specificity) has been reported for S. tokodaii (). The TreY/TreZ (, ), TreT (), and novel TPS/TPP pathways for trehalose synthesis as well as the trehalases for trehalose degradation () are depicted. Abbreviations: TreY, maltooligosyltrehalose synthase; TreZ, maltooligosyltrehalose trehalohydrolase; TPS, trehalose-6-phosphate synthase; TPP, trehalose-6-phosphate phosphatase; TreT, trehalose glycosyltransferring synthase; TreH, trehalase; NDPG, NDP glucose; G6P, glucose 6-phosphate; G1P, glucose 1-phosphate; F6P, fructose 6-phosphate; T6P, trehalose 6-phosphate.
